Saccharomyces cerevisiae S288C: enzymatic reactions outside pathways, EC 6.5

Source: YeastCyc

Reactions:
- a [DNA]-3'-hydroxyl + a 5'-phospho-[DNA] + ATP => a deoxyribonucleic acid + AMP + diphosphate (EC 6.5.1.7, 6.5.1.1, 6.5.1.6; DNA-LIGASE-ATP-RXN)
   enzyme: DNA Ligase, gene not recorded (protein CPX-1665)
   enzyme: Cell Division Cycle, encoded by CDC9 (YDL164C)
- a 5'-half-tRNA molecule with a 2',3'-cyclic phosphate end + a 3'-half-tRNA molecule with a 5'-OH end + 2 ATP + H2O => a 2'-phospho-[ligated tRNA] + AMP + 2 H+ + ADP + diphosphate (EC 6.5.1; RXN-12056)
   enzyme: tRNA ligase, encoded by TRL1 (YJL087C); evidence: experimental, PMID 2207062
